Ligand: compound 4d [PMID: 38746883]
Type: synthetic organic

Targets:
1. cathepsin L [CTSL] (inhibitor, inhibition; pIC50 6.2; human; PMID 38746883)
2. cathepsin S [CTSS] (inhibitor, inhibition; pIC50 9.1; human; PMID 38746883)
3. CoV 3C-like (main) protease (inhibitor, inhibition; pIC50 5.3; sars-cov-2; PMID 38746883)